A compound

Reactions
4 4-Hydroxylamino-2,6-dinitrotoluene + Oxygen <=> 2 this compound + 4 H2O (R08020)

Pathways
Nitrotoluene degradation (map00633)

Name of this compound: 2,2',6,6'-Tetranitro-4,4'-azoxytoluene
KEGG compound C16413
